# References for The Outer Membrane Receptor (OMR) Family (TC 1.B.14)

Abel, S., M. Marchi, J. Solier, S. Finet, K. Brillet, and F. Bonneté. (2020). Structural insights into the membrane receptor ShuA in DDM micelles and in a model of gram-negative bacteria outer membrane as seen by SAXS and MD simulations. Biochim. Biophys. Acta. Biomembr 183504. [Epub: Ahead of Print]
Adams, H., G. Zeder-Lutz, I. Schalk, F. Pattus, and H. Celia. (2006). Interaction of TonB with the outer membrane receptor FpvA of Pseudomonas aeruginosa. J. Bacteriol. 188: 5752-5761.
Alice, A.F., C.S. Lopez, C.A. Lowe, M.A. Ledesma, and J.H. Crosa. (2006). Genetic and transcriptional analysis of the siderophore malleobactin biosynthesis and transport genes in the human pathogen Burkholderia pseudomallei K96243. J. Bacteriol. 188: 1551-1566.
Amarelle, V., M.R. O'Brian, and E. Fabiano. (2008). ShmR is essential for utilization of heme as a nutritional iron source in Sinorhizobium meliloti. Appl. Environ. Microbiol. 74: 6473-6475.
Arcari, G., F. Cecilia, A. Oliva, R. Polani, G. Raponi, F. Sacco, A. De Francesco, F. Pugliese, and A. Carattoli. (2023). Genotypic Evolution of Klebsiella pneumoniae Sequence Type 512 during Ceftazidime/Avibactam, Meropenem/Vaborbactam, and Cefiderocol Treatment, Italy. Emerg Infect Dis 29: 2266-2274.
Awate, O.A., D. Ng, J.L. Stoudenmire, T.F. Moraes, and C.N. Cornelissen. (2023). Investigating the importance of surface exposed loops in the gonococcal HpuB transporter for hemoglobin binding and utilization. bioRxiv.
Baysse, C., J.-M. Meyer, P. Plesiat, V. Geoffroy, Y. Michel-Briand, and P. Cornelis. (1999). Uptake of pyocin S3 occurs through the outer membrane ferripyoverdine type II receptor of Pseudomonas aeruginosa. J. Bacteriol. 181: 3849-3851.
Benevides-Matos N. and Biville F. (2010). The Hem and Has haem uptake systems in Serratia marcescens. Microbiology. 156(Pt 6):1749-57.
Benevides-Matos, N., C. Wandersman, and F. Biville. (2008). HasB, the Serratia marcescens TonB paralog, is specific to HasR. J. Bacteriol. 190(1):21-7.
Benoit, S.L., S. Seshadri, R. Lamichhane-Khadka, and R.J. Maier. (2013). Helicobacter hepaticus NikR controls urease and hydrogenase activities via the NikABDE and HH0418 putative nickel import proteins. Microbiology 159: 136-146.
Bhat, S., X. Zhu, R.P. Patel, R. Orlando, and L.J. Shimkets. (2011). Identification and localization of Myxococcus xanthus porins and lipoproteins. PLoS One 6: e27475.
Braud, A., M. Hannauer, G.L. Mislin, and I.J. Schalk. (2009). The Pseudomonas aeruginosa pyochelin-iron uptake pathway and its metal specificity. J. Bacteriol. 191: 3517-3525.
Braun, M., F. Endriss, H. Killmann, and V. Braun. (2003). In vivo reconstitution of the FhuA transport protein of Escherichia coli K-12. J. Bacteriol. 185: 5508-5518.
Braun, V. and H. Killmann. (1999). Bacterial solutions to the iron-supply problem. Trends Biochem. Sci. 24: 104-109.
Braun, V. and M. Braun. (2002). Iron transport and signaling in Escherichia coli. FEBS Lett. 529: 78-85.
Braun, V., A. Pramanik, T. Gwinner, M. Köberle, and E. Bohn. (2009). Sideromycins: tools and antibiotics. Biometals 22: 3-13.
Braun, V., H. Pilsl, and P. Gross. (1994). Colicins: structures, modes of action, transfer through membranes and evolution. Arch. Microbiol. 161: 199-206.
Braun, V., K. Hantke, and W. Köster. (1998). Bacterial iron transport: mechanisms, genetics, and regulation. In Metal Ions in Biological Systems, Vol. 35, Chapter 3, A. Sigel and H. Sigel (Eds.), Marcel Dekker, Inc., New York.
Brickman, T.J., C.K. Vanderpool, and S.K. Armstrong. (2006). Heme transport contributes to in vivo fitness of Bordetella pertussis during primary infection in mice. Infect. Immun. 74: 1741-1744.
Brooks, C.L., E. Arutyunova, and M.J. Lemieux. (2014). The structure of lactoferrin-binding protein B from Neisseria meningitidis suggests roles in iron acquisition and neutralization of host defences. Acta Crystallogr F Struct Biol Commun 70: 1312-1317.
Butterton, J.R., J.A. Stoebner, S.M. Payne, and S.B. Calderwood. (1992). Cloning, sequencing, and transcriptional regulation of viuA, the gene encoding the ferric vibriobactin receptor of Vibrio cholerae. J. Bacteriol. 174: 3729-3738.
Cadieux, N., N. Barekzi, and C. Bradbeer. (2007). Observations on the Calcium Dependence and Reversibility of Cobalamin Transport across the Outer Membrane of Escherichia coli. J. Biol. Chem. 282(48): 34921-34928.
Carrizo-Chávez, M.A., A. Cruz-Castañeda, and J.d.e.J. Olivares-Trejo. (2012). The frpB1 gene of Helicobacter pylori is regulated by iron and encodes a membrane protein capable of binding haem and haemoglobin. FEBS Lett. 586: 875-879.
Carswell, C.L., M.D. Rigden, and J.E. Baenziger. (2008). Expression, purification, and structural characterization of CfrA, a putative iron transporter from Campylobacter jejuni. J. Bacteriol. 190: 5650-5662.
Carter, D.M., I.R. Miousse, J.N. Gagnon, E. Martinez, A. Clements, J. Lee, M.A. Hancock, H. Gagnon, P.D. Pawelek, and J.W. Coulton. (2006). Interactions between TonB from Escherichia coli and the periplasmic protein FhuD. J. Biol. Chem. 281: 35413-35424.
Cho, K.H. and A.A. Salyers. (2001). Biochemical analysis of interactions between outer membrane proteins that contribute to starch utilization by Bacteroides thetaiotaomicron. J. Bacteriol. 183: 7224-7230.
Cobessi, D., A. Meksem, and K. Brillet. (2010). Structure of the heme/hemoglobin outer membrane receptor ShuA from Shigella dysenteriae: heme binding by an induced fit mechanism. Proteins 78: 286-294.
Cobessi, D., H. Celia, and F. Pattus. (2005). Crystal structure at high resolution of ferric-pyochelin and its membrane receptor FptA from Pseudomonas aeruginosa. J. Mol. Biol. 352: 893-904.
Cobessi, D., H. Celia, N. Folschweiller, I.J. Schalk, M.A. Abdallah, and F. Pattus. (2005). The crystal structure of the pyoverdine outer membrane receptor FpvA from Pseudomonas aeruginosa at 3.6 angstroms resolution. J. Mol. Biol. 347: 121-134.
Curtis, M.A., S.A. Hanley, and J. Aduse-Opoku. (1999). The rag locus of Porphyromonas gingivalis: a novel pathogenicity island. J Periodontal Res 34: 400-405.
Curtis, N.A., R.L. Eisenstadt, S.J. East, R.J. Cornford, L.A. Walker,and A.J. White. (1988). Iron-regulated outer membrane proteins of Escherichia coli K-12 and mechanism of action of catechol-substituted cephalosporins. Antimicrob. Agents Chemother. 32: 1879-1886.
Danielli, A., S. Romagnoli, D. Roncarati, L. Costantino, I. Delany, and V. Scarlato. (2009). Growth phase and metal-dependent transcriptional regulation of the fecA genes in Helicobacter pylori. J. Bacteriol. 191: 3717-3725.
Destoumieux-Garzón, D., J. Peduzzi, X. Thomas, C. Djediat, and S. Rebuffat. (2006). Parasitism of iron-siderophore receptors of Escherichia coli by the siderophore-peptide microcin E492m and its unmodified counterpart. Biometals 19: 181-191.
Eisenbeis, S., S. Lohmiller, M. Valdebenito, S. Leicht, and V. Braun. (2008). NagA-dependent uptake of N-acetyl-glucosamine and N-acetyl-chitin oligosaccharides across the outer membrane of Caulobacter crescentus. J. Bacteriol. 190: 5230-5238.
Ferguson, A.D. and J. Deisenhofer. (2004). Metal import through microbial membranes. Cell 116: 15-24.
Ferguson, A.D., E. Hofmann, J.W. Coulton, K. Diederichs, and W. Welte. (1998). Siderophore-mediated iron transport: crystal structure of FhuA with bound lipopolysaccharide. Science 282: 2215-2220.
Ferreira, M.J. and I. Sá-Nogueira. (2010). A multitask ATPase serving different ABC-type sugar importers in Bacillus subtilis. J. Bacteriol. 192: 5312-5318.
Fetherston, J.D., J.W. Lillard, Jr., and R.D. Perry. (1995). Analysis of the pesticin receptor from Yersinia pestis: role in iron-deficient growth and possible regulation by its siderophore. J. Bacteriol. 177: 1824-1833.
Foley, M.H., E.C. Martens, and N.M. Koropatkin. (2018). SusE facilitates starch uptake independent of starch binding in B. thetaiotaomicron. Mol. Microbiol. 108: 551-566.
Folschweiller, N., I.J. Schalk, H. Celia, B. Kieffer, M.A. Abdallah, and F. Pattus. (2000). The pyoverdin receptor FpvA, a TonB-dependent receptor involved in iron uptake by Pseudomonas aeruginosa. Mol. Membr. Biol. 17: 123-133.
Forman, S., M.J. Nagiec, J. Abney, R.D. Perry, and J.D. Fetherston. (2007). Analysis of the aerobactin and ferric hydroxamate uptake systems of Yersinia pestis. Microbiology. 153: 2332-2341.
Franza, T., B. Mahé, and D. Expert. (2005). Erwinia chrysanthemi requires a second iron transport route dependent of the siderophore achromobactin for extracellular growth and plant infection. Mol. Microbiol. 55: 261-275.
Fuller-Schaefer, C.A. and R.J. Kadner. (2005). Multiple extracellular loops contribute to substrate binding and transport by the Escherichia coli cobalamin transporter BtuB. J. Bacteriol. 187: 1732-1739.
Fusco WG., Choudhary NR., Council SE., Collins EJ. and Leduc I. (2013). Mutational analysis of hemoglobin binding and heme utilization by a bacterial hemoglobin receptor. J Bacteriol. 195(13):3115-23.
Gao, P., K. Guo, Q. Pu, Z. Wang, P. Lin, S. Qin, N. Khan, J. Hur, H. Liang, and M. Wu. (2020). Impairs Host Defense by Increasing the Quorum-Sensing-Mediated Virulence of. Front Immunol 11: 1696.
Gouaux, E. (1997). The long and short of colicin action: the molecular basis for the biological activity of channel-forming colicins. Structure 5: 313-317.
Graf, J., L. Fresenborg, H.M. Seitz, R. Pernil, and E. Schleiff. (2024). A cobalt concentration sensitive Btu-like system facilitates cobalamin uptake in sp. PCC 7120. Microb Cell 11: 41-56.
Gregson, B.H., G. Metodieva, M.V. Metodiev, P.N. Golyshin, and B.A. McKew. (2018). Differential Protein Expression During Growth on Medium Versus Long-Chain Alkanes in the Obligate Marine Hydrocarbon-Degrading Bacterium MIL-1. Front Microbiol 9: 3130.
Grinter, R. and T. Lithgow. (2019). Determination of the molecular basis for coprogen import by Gram-negative bacteria. IUCrJ 6: 401-411.
Hancock, V., L. Ferrières, and P. Klemm. (2008). The ferric yersiniabactin uptake receptor FyuA is required for efficient biofilm formation by urinary tract infectious Escherichia coli in human urine. Microbiology. 154: 167-175.
Hantke, K. (1983). Identification of an iron uptake system specific for coprogen and rhodotorulic acid in Escherichia coli K12. Mol. Gen. Genet. 191: 301-306.
Hantke, K., (1990). Dihydroxybenzoylserine--a siderophore for E. coli. FEMS Microbiol, Lett. 55: 5-8.
Ito, A., T. Sato, M. Ota, M. Takemura, T. Nishikawa, S. Toba, N. Kohira, S. Miyagawa, N. Ishibashi, S. Matsumoto, R. Nakamura, M. Tsuji, and Y. Yamano. (2018). Antibacterial Properties of Cefiderocol, a Novel Siderophore Cephalosporin, against Gram-Negative Bacteria. Antimicrob. Agents Chemother. 62:.
Izadi-Pruneyre, N., F. Huché, G.S. Lukat-Rodgers, A. Lecroisey, R. Gilli, K.R. Rodgers, C. Wandersman, and P. Delepelaire. (2006). The heme transfer from the soluble HasA hemophore to its membrane-bound receptor HasR is driven by protein-protein interaction from a high to a lower affinity binding site. J. Biol. Chem. 281: 25541-25550.
Jakes, K.S. and A. Finkelstein. (2010). The colicin Ia receptor, Cir, is also the translocator for colicin Ia. Mol. Microbiol. 75: 567-578.
Joglekar, P., E.D. Sonnenburg, S.K. Higginbottom, K.A. Earle, C. Morland, S. Shapiro-Ward, D.N. Bolam, and J.L. Sonnenburg. (2018). Genetic Variation of the SusC/SusD Homologs from a Polysaccharide Utilization Locus Underlies Divergent Fructan Specificities and Functional Adaptation in Strains. mSphere 3:.
Kato, S., T. Osaki, S. Kamiya, X.S. Zhang, and M.J. Blaser. (2017). Helicobacter pylori sabA gene is associated with iron deficiency anemia in childhood and adolescence. PLoS One 12: e0184046.
Killmann, H., R. Benz, and B. Braun. (1993). Conversion of the FhuA transport protein into a diffusion channel through the outer membrane of Escherichia coli. EMBO J. 12: 3007-3016.
Kornreich-Leshem, H., C. Ziv, E. Gumienna-Kontecka, R. Arad-Yellin, Y. Chen, M. Elhabiri, A.M. Albrecht-Gary, Y. Hadar, and A. Shanzer. (2005). Ferrioxamine B analogues: targeting the FoxA uptake system in the pathogenic Yersinia enterocolitica. J. Am. Chem. Soc. 127: 1137-1145.
Krieg, S., F. Huché, K. Diederichs, N. Izadi-Pruneyre, A. Lecroisey, C. Wandersman, P. Delepelaire, and W. Welte. (2009). Heme uptake across the outer membrane as revealed by crystal structures of the receptor-hemophore complex. Proc. Natl. Acad. Sci. USA 106: 1045-1050.
López, C.S. and J.H. Crosa. (2007). Characterization of ferric-anguibactin transport in Vibrio anguillarum. Biometals 20: 393-403.
Lages, M.A., L. Ageitos, J. Rodríguez, C. Jiménez, M.L. Lemos, and M. Balado. (2022). Identification of Key Functions Required for Production and Utilization of the Siderophore Piscibactin Encoded by the High-Pathogenicity Island -HPI in. Int J Mol Sci 23:.
Leach, L.H. and T.A. Lewis. (2006). Identification and characterization of Pseudomonas membrane transporters necessary for utilization of the siderophore pyridine-2,6-bis(thiocarboxylic acid) (PDTC). Microbiology 152: 3157-3166.
Lefèvre, J., P. Delepelaire, M. Delepierre, and N. Izadi-Pruneyre. (2008). Modulation by substrates of the interaction between the HasR outer membrane receptor and its specific TonB-like protein, HasB. J. Mol. Biol. 378: 838-849.
Létoffé, S., F. Nato, M.E. Goldberg, and C. Wandersman. (1999). Interactions of HasA, a bacterial haemophore, with haemoglobin and with its outer membrane receptor HasR. Mol. Microbiol. 33: 546-555.
Létoffé, S., K. Omori, and C. Wandersman. (2000). Functional characterization of the HasAPF hemophore and its truncated and chimeric variants: determination of a region involved in binding to the hemophore receptor. J. Bacteriol. 182: 4401-4405.
Lewis, L.A., M. Gipson, K. Hartman, T. Ownbey, J. Vaughn, and D.W. Dyer. (1999). Phase variation of HpuAB and HmbR, two distinct haemoglobin receptors of Neisseria meningitidis DNM2. Mol. Microbiol. 32: 977-989.
Lewis, L.A., M.-H. Sung, M. Gipson, K. Hartman, and D.W. Dyer. (1998). Transport of intact porphyrin by HpuAB, the hemoglobin-haptoglobin utilization system of Neisseria meningitidis. J. Bacteriol. 180: 6043-6047.
Li, P., H. Lin, Z. Mi, Y. Tong, and J. Wang. (2018). vB_EcoS_IME347 a novel T1-like Escherichia coli bacteriophage. J Basic Microbiol. [Epub: Ahead of Print]
Locher, K.P., B. Rees, R. Koebnik, A. Mitschler, L. Moulinier, J.P. Rosenbusch, and D. Moras. (1998). Transmembrane signaling across the ligand-gated FhuA receptor: crystal structures of free and ferrichrome-bound states reveal allosteric changes. Cell 95: 771-778.
Lohmiller, S., K. Hantke, S.I. Patzer, and V. Braun. (2008). TonB-dependent maltose transport by Caulobacter crescentus. Microbiology 154: 1748-1754.
Lukasik, S.M., K.W. Ho, and D.S. Cafiso. (2007). Molecular basis for substrate-dependent transmembrane signaling in an outer-membrane transporter. J. Mol. Biol. 370: 807-811.
Lynch, D., J. O’Brien, T. Welch, P. Clarke, P.O. Cuív, J.H. Crosa, and M. O’Connell. (2001). Genetic organization of the region encoding regulation, biosynthesis, and transport of rhizobactin 1021, a siderophore produced by Sinorhizobium meliloti. J. Bacteriol. 183: 2576-2585.
Ma, L., W. Kaserer, R. Annamalai, D.C. Scott, B. Jin, X. Jiang, Q. Xiao, H. Maymani, L.M. Massis, L.C. Ferreira, S.M. Newton, and P.E. Klebba. (2007). Evidence of ball-and-chain transport of ferric enterobactin through FepA. J. Biol. Chem. 282: 397-406.
Majumdar, A., V. Trinh, K.J. Moore, C.R. Smallwood, A. Kumar, T. Yang, D.C. Scott, N.J. Long, S.M. Newton, and P.E. Klebba. (2020). Conformational rearrangements in the N-domain of FepA during ferric enterobactin transport. J. Biol. Chem. [Epub: Ahead of Print]
Malki, I., C. Simenel, H. Wojtowicz, G. Cardoso de Amorim, A. Prochnicka-Chalufour, S. Hoos, B. Raynal, P. England, A. Chaffotte, M. Delepierre, P. Delepelaire, and N. Izadi-Pruneyre. (2014). Interaction of a Partially Disordered Antisigma Factor with Its Partner, the Signaling Domain of the TonB-Dependent Transporter HasR. PLoS One 9: e89502.
Marshall, B., A. Stintzi, C. Gilmour, J.M. Meyer, and K. Poole. (2009). Citrate-mediated iron uptake in Pseudomonas aeruginosa: involvement of the citrate-inducible FecA receptor and the FeoB ferrous iron transporter. Microbiology 155: 305-315.
Michel, L., A. Bachelard, and C. Reimmann. (2007). Ferripyochelin uptake genes are involved in pyochelin-mediated signalling in Pseudomonas aeruginosa. Microbiology 153: 1508-1518.
Mokdad, A., D.Z. Herrick, A.K. Kahn, E. Andrews, M. Kim, and D.S. Cafiso. (2012). Ligand-Induced Structural Changes in the Escherichia coli Ferric Citrate Transporter Reveal Modes for Regulating Protein-Protein Interactions. J. Mol. Biol. 423: 818-830.
Montz, P.G., E. Dafni, B. Neumann, D. Deng, M.M.H. Abdelbary, and G. Conrads. (2025). Exploring the Genetic and Functional Diversity of Survival Factor RagAB. Int J Mol Sci 26:.
Morin, N., I. Lanneluc, N. Connil, M. Cottenceau, A.M. Pons, and S. Sablé. (2011). Mechanism of Bactericidal Activity of Microcin L in Escherichia coli and Salmonella enterica. Antimicrob. Agents Chemother. 55: 997-1007.
Nader, M., L. Journet, A. Meksem, L. Guillon, and I.J. Schalk. (2011). Mechanism of ferripyoverdine uptake by Pseudomonas aeruginosa outer membrane transporter FpvA: no diffusion channel formed at any time during ferrisiderophore uptake. Biochemistry 50: 2530-2540.
Nader, M., W. Dobbelaere, M. Vincent, L. Journet, H. Adams, D. Cobessi, J. Gallay, and I.J. Schalk. (2007). Identification of residues of FpvA involved in the different steps of Pvd-Fe uptake in Pseudomonas aeruginosa. Biochemistry 46: 11707-11717.
Nau, C.D. and J. Konisky. (1989). Evolutionary relationship between the TonB-dependent outer membrane transport proteins: nucleotide and amino-acid sequences of the Escherichia coli colicin I receptor gene. J. Bacteriol. 171: 1041-1047.
Oakhill, J.S., B.J. Sutton, A.R. Gorringe, and R.W. Evans. (2005). Homology modelling of transferrin-binding protein A from Neisseria meningitidis. Protein Eng Des Sel 18: 221-228.
Obando S, T.A., M.M. Babykin, and V.V. Zinchenko. (2018). A Cluster of Five Genes Essential for the Utilization of Dihydroxamate Xenosiderophores in Synechocystis sp. PCC 6803. Curr. Microbiol. [Epub: Ahead of Print]
Oke, M., R. Sarra, R. Ghirlando, S. Farnaud, A.R. Gorringe, R.W. Evans, and S.K. Buchanan. (2004). The plug domain of a neisserial TonB-dependent transporter retains structural integrity in the absence of its transmembrane β-barrel. FEBS Lett. 564: 294-300.
Olczak T., A. Sroka, J. Potempa, M. Olczak. (2007). Porphyromonas gingivalis HmuY and HmuR: further characterization of a novel mechanism of heme utilization. Arch Microbiol.
Olczak, T., D.W. Dixon, and C.A. Genco. (2001). Binding specificity of the Porphyromonas gingivalis heme and hemoglobin receptor HmuR, gingipain K, and gingipain R1 for heme, porphyrins, and metalloporphyrins. J. Bacteriol. 183: 5599-5608.
Passmore, I.J., J.M. Dow, F. Coll, J. Cuccui, T. Palmer, and B.W. Wren. (2020). The ferric citrate regulator, FecR, is translocated across the bacterial inner membrane a unique Twin-arginine transport dependent mechanism. J. Bacteriol. [Epub: Ahead of Print]
Patzer, S.I., M.R. Baquero, D. Bravo, F. Moreno, and K. Hantke. (2003). The colicin G, H and X determinants encode microcins M and H47, which might utilize the catecholate siderophore receptors FepA, Cir, Fiu and IroN. Microbiology 149: 2557-2570.
Pawelek, P.D., N. Croteau, C. Ng-Thow-Hing, C.M. Khursigara, N. Moiseeva, M. Allaire, and J.W. Coulton. (2006). Structure of TonB in complex with FhuA, E. coli outer membrane receptor. Science 312: 1399-1402.
Postle, K. (1993). TonB protein and energy transduction between membranes. J. Bioenerg. Biomembr. 25: 591-601.
Postle, K. and R.J. Kadner. (2003). Touch and go: tying TonB to transport. Mol. Microbiol. 49: 869-882.
Prinz, T., M. Meyer, A. Pettersson, and J. Tommassen. (1999). Structural characterization of the lactoferrin receptor from Neisseria meningitidis. J. Bacteriol. 181: 4417-4419.
Qiu, G.W., W.J. Lou, C.Y. Sun, N. Yang, Z.K. Li, D.L. Li, S.S. Zang, F.X. Fu, D.A. Hutchins, H.B. Jiang, and B.S. Qiu. (2018). Outer Membrane Iron Uptake Pathways in the Model Cyanobacterium Synechocystis sp. Strain PCC 6803. Appl. Environ. Microbiol. 84:.
Rabsch, W., W. Voight, R. Reissbrodt, R.M. Tsolis, and A.J. Bäumler. (1999). Salmonella typhimurium IroN and FepA proteins mediate uptake of enterobactin but differ in their specificity for other siderophores. J. Bacteriol. 181: 3610-3612.
Reeves, A.R., G.R. Wang, and A.A. Salyers. (1997). Characterization of four outer membrane proteins that play a role in utilization of starch by Bacteroides thetaiotaomicron. J. Bacteriol. 179: 643-649.
Rodionov, D.A., A.G. Vitreschak, A.A. Mironov, and M.S. Gelfand. (2002). Comparative genomics of thiamin biosynthesis in procaryotes. New genes and regulatory mechanisms. J. Biol. Chem. 277: 48949-48959.
Romagnoli, S., F. Agriesti, and V. Scarlato. (2011). In vivo recognition of the fecA3 target promoter by Helicobacter pylori NikR. J. Bacteriol. 193: 1131-1141.
Samsonov, V.V., V.V. Samsonov, and S.P. Sineoky. (2002). DcrA and dcrB Escherichia coli genes can control DNA injection by phages specific for BtuB and FhuA receptors. Res. Microbiol. 153: 639-646.
Sauer, D.F., U. Markel, J. Schiffels, J. Okuda, and U. Schwaneberg. (2023). FhuA: From Iron-Transporting Transmembrane Protein to Versatile Scaffolds through Protein Engineering. Acc Chem Res. [Epub: Ahead of Print]
Schalk IJ., Lamont IL. and Cobessi D. (2009). Structure-function relationships in the bifunctional ferrisiderophore FpvA receptor from Pseudomonas aeruginosa. Biometals. 22(4):671-8.
Schauer, K., B. Gouget, M. Carrière, A. Labigne, and H. de Reuse. (2007). Novel nickel transport mechanism across the bacterial outer membrane energized by the TonB/ExbB/ExbD machinery. Mol. Microbiol. 63: 1054-1068.
Schryvers, A.B. and I. Stojiljkovic. (1999). Iron acquisition systems in the pathogenic Neisseria. Mol. Microbiol. 32: 1117-1123.
Shipman, J.A., J.E. Berleman, and A.A. Salyers. (2000). Characterization of four outer membrane proteins involved in binding starch to the cell surface of Bacteroides thetaiotaomicron. J. Bacteriol. 182: 5365-5372.
Shipman, J.A., K.H. Cho, H.A. Siegel, and A.A. Salyers. (1999). Physiological characterization of SusG, an outer membrane protein essential for starch utilization by Bacteroides thetaiotaomicron. J. Bacteriol. 181: 7206-7211.
Shultis, D.D., M.D. Purdy, C.N. Banchs, and M.C. Wiener. (2006). Outer membrane active transport: structure of the BtuB:TonB complex. Science 312: 1396-1399.
Sikora, A., B. Joseph, M. Matson, J.R. Staley, and D.S. Cafiso. (2016). Allosteric Signaling Is Bidirectional in an Outer-Membrane Transport Protein. Biophys. J. 111: 1908-1918.
Slakeski, N., S.G. Dashper, P. Cook, C. Poon, C. Moore, and E.C. Reynolds. (2000). A Porphyromonas gingivalis genetic locus encoding a heme transport system. Oral Microbiol Immunol 15: 388-392.
Smajs, D. and G.M. Weinstock. (2001). The iron- and temperature-regulated cjrBC genes of Shigella and enteroinvasive Escherichia coli strains code for colicin Js uptake. J. Bacteriol. 183: 3958-3966.
Somboon, K., O. Melling, M. Lejeune, G.M.S. Pinheiro, A. Paquelin, B. Bardiaux, M. Nilges, P. Delepelaire, S. Khalid, and N. Izadi-Pruneyre. (2024). Dynamic interplay between a TonB-dependent heme transporter and a TonB protein in a membrane environment. mBio e0178124. [Epub: Ahead of Print]
Udho, E., K.S. Jakes, S.K. Buchanan, K.J. James, X. Jiang, P.E. Klebba, and A. Finkelstein. (2009). Reconstitution of bacterial outer membrane TonB-dependent transporters in planar lipid bilayer membranes. Proc. Natl. Acad. Sci. USA 106: 21990-21995.
van Vliet, A.H., J. Stoof, R. Vlasblom, S.A. Wainwright, N.J. Hughes, D.J. Kelly, S. Bereswill, J.J. Bijlsma, T. Hoogenboezem, C.M. Vandenbroucke-Grauls, M. Kist, E.J. Kuipers, and J.G. Kusters. (2002). The role of the Ferric Uptake Regulator (Fur) in regulation of Helicobacter pylori iron uptake. Helicobacter 7: 237-244.
Vanderpool, C.K. and S.K. Armstrong. (2004). Integration of environmental signals controls expression of Bordetella heme utilization genes. J. Bacteriol. 186: 938-948.
Vassen, V., C. Valotteau, C. Feuillie, C. Formosa-Dague, Y.F. Dufrêne, and X. De Bolle. (2019). Localized incorporation of outer membrane components in the pathogen. EMBO. J. 38:.
Vianney, A., T.M. Lewin, W.F. Beyer, Jr., J.C. Lazzaroni, R. Portalier, and R.E. Webster. (1994). Membrane topology and mutational analysis of the TolQ protein of Escherichia coli required for the uptake of macromolecules and cell envelope integrity. J. Bacteriol. 176: 822-829.
Wei, X., L.A. Sayavedra-Soto, and D.J. Arp. (2007). Characterization of the ferrioxamine uptake system of Nitrosomonas europaea. Microbiology. 153: 3963-3972.
Wexler, H.M., E.K. Read, and T.J. Tomzynski. (2002). Characterization of omp200, a porin gene complex from Bacteroides fragilis: omp121 and omp71, gene sequence, deduced amino acid sequences and predictions of porin structure. Gene 283: 95-105.
Wojtowicz, H., A. Prochnicka-Chalufour, G. Cardoso de Amorim, O. Roudenko, C. Simenel, I. Malki, G. Pehau-Arnaudet, F. Gubellini, A. Koutsioubas, J. Perez, P. Delepelaire, M. Delepierre, R. Fronzes, and N. Izadi-Pruneyre. (2016). Structural basis of the signaling through a bacterial membrane receptor HasR deciphered by an integrative approach. Biochem. J. [Epub: Ahead of Print]
Wolfe AJ., Mohammad MM., Thakur AK. and Movileanu L. (2016). Global redesign of a native beta-barrel scaffold. Biochim Biophys Acta. 1858(1):19-29.
Wolff, N., N. Izadi-Pruneyre, J. Couprie, M. Habeck, J. Linge, W. Rieping, C. Wandersman, M. Nilges, M. Delepierre, and A. Lecroisey. (2008). Comparative analysis of structural and dynamic properties of the loaded and unloaded hemophore HasA: functional implications. J Mol Biol 376: 517-25.
Wyckoff, E.E., B.E. Allred, K.N. Raymond, and S.M. Payne. (2015). Catechol Siderophore Transport by Vibrio cholerae. J. Bacteriol. 197: 2840-2849.
Xiong, K., Z. Chen, C. Zhu, J. Li, X. Hu, X. Rao, and Y. Cong. (2015). Safety and immunogenicity of an attenuated Salmonella enterica serovar Paratyphi A vaccine candidate. Int. J. Med. Microbiol. 305: 563-571.
Xiong, K., Z. Chen, G. Xiang, J. Wang, X. Rao, F. Hu, and Y. Cong. (2012). Deletion of yncD gene in Salmonella enterica ssp. enterica serovar Typhi leads to attenuation in mouse model. FEMS Microbiol. Lett. 328: 70-77.
Yang, J.N., C. Wang, C. Guo, X.X. Peng, and H. Li. (2011). Outer membrane proteome and its regulation networks in response to glucose concentration changes in Escherichia coli. Mol Biosyst 7: 3087-3093.
Ye, L., S. Matthijs, J. Bodilis, F. Hildebrand, J. Raes, and P. Cornelis. (2014). Analysis of the draft genome of Pseudomonas fluorescens ATCC17400 indicates a capacity to take up iron from a wide range of sources, including different exogenous pyoverdines. Biometals 27: 633-644.
Yoneyama, H. and T. Nakae. (1996). Protein C (OprC) of the outer membrane of Pseudomonas aeruginosa is a copper-regulated channel protein. Microbiology 142(Pt8): 2137-2144.
Zhu, Y., K.J. Kwiatkowski, T. Yang, S.S. Kharade, C.M. Bahr, N.M. Koropatkin, W. Liu, and M.J. McBride. (2015). Outer membrane proteins related to SusC and SusD are not required for Cytophaga hutchinsonii cellulose utilization. Appl. Microbiol. Biotechnol. 99: 6339-6350.